Triacylglycerol (18:1(11Z)/18:1(11Z)/18:3(5Z,9Z,12Z)) (cpd30585) in ModelSEED biochemistry

Formed in:
- 1,2-Diacyl-sn-glycerol (1,2-di-(11Z)-octadecenoyl, 18:1(11Z)/18:1(11Z)) + pinolenyl-coa <=> CoA + Triacylglycerol (18:1(11Z)/18:1(11Z)/18:3(5Z,9Z,12Z)) (rxn34821)
Consumed in:
- H2O + Triacylglycerol (18:1(11Z)/18:1(11Z)/18:3(5Z,9Z,12Z)) <=> H+ + 1,2-Diacyl-sn-glycerol (1,2-di-(11Z)-octadecenoyl, 18:1(11Z)/18:1(11Z)) + pinolenic acid (18:3(5Z,9Z,12Z)) (rxn35115)